A maize amino acids network involving key genes identified in this study by GWAS
The genetic architecture of amino acids dissection by association and linkage analysis in maize. Min Deng, et al. Plant Biotechnol J. 2017 Oct;15(10):1250-1263. PMC5595712, F3

A maize amino acids network involving key genes identified in this study by GWAS. The different colours represent the different amino acids families. The purple, sky‐blue, red, brown, dark green, orange lines represent the metabolism pathway of pyruvate‐derived, glutamate‐derived, aspartate‐derived, serine‐derived, Histidine, phenylalanine‐derived amino acids, respectively. The blue lines represent the TCA cycle. Candidate genes identified in this study by GWAS are shown in the respective pathway. KARI, Ketol‐acid reductoisomerase; GHMT, Glycine hydroxymethyltransferase; SPT, Serine palmitoyltransferase; PGDH, Phosphoglycerate dehydrogenase; IDH, Isocitrate dehydrogenase; TS, Tryptophan synthase; TGTA, Tryptophan Glutamate transaminase; DSOR, Disulphide oxidoreductase; MODH, 3‐methyl‐2‐oxobutanoate dehydrogenase; IVD, Isovaleryl‐CoA dehydrogenase; DHDPR, Dihydrodipicolinate reductase; TD, L‐threonine 3‐dehydrogenase; AS, Asparagine synthase; AI, Asparaginase; SK, Shikimate kinase; PAL, Phenylalanine ammonia‐lyase; GAL, Glutamate‐ammonia ligase; NNAT, Nicotianamine aminotransferase; ACO, Aconitate hydratase; SSADH, Succinate semialdehyde dehydrogenase; DHQS, 3‐dehydroquinate synthase; TyrDC, Tyrosine decarboxylase; PRA‐CH, Phosphoribosyl‐AMP cyclohydrolase.

Automatic matches of the figure's words to Homo sapiens gene names (unchecked): IVD, NNAT, GAL
